Relations of Homo sapiens GABBR1 in PhosphoSitePlus, through Pathway Commons

GABBR1 has its phosphorylation controlled by MAPK1 [PMID 37686242]; MAPK3 [PMID 37686242].